Left side:
- L-lysyl-[protein]: GENERIC:9752; reactive part L-lysine residue (CHEBI:29969)
- 3 x S-adenosyl-L-methionine [S-adenosyl-L-methionine zwitterion]: CHEBI:59789; formula C15H23N6O5S, charge 1; SMILES C[S+](CC[C@H]([NH3+])C(=O)[O-])C[C@H]1O[C@@H](n2cnc3c(N)ncnc32)[C@H](O)[C@@H]1O
Right side:
- N(6),N(6),N(6)-trimethyl-L-lysyl-[protein]: GENERIC:13826; reactive part N(6),N(6),N(6)-trimethyl-L-lysine residue (CHEBI:61961)
- 3 x S-adenosyl-L-homocysteine [S-adenosyl-L-homocysteine zwitterion]: CHEBI:57856; formula C14H20N6O5S, charge 0; SMILES Nc1ncnc2c1ncn2[C@@H]1O[C@H](CSCC[C@H]([NH3+])C(=O)[O-])[C@@H](O)[C@H]1O
- 3 x H(+) [hydron]: CHEBI:15378; formula H, charge 1; SMILES [H+]
Reaction SMILES (left to right): *N[C@@H](CCCC[NH3+])C(*)=O.C[S+](CC[C@H]([NH3+])C(=O)[O-])C[C@H]1O[C@@H](N2C=NC3=C2N=CN=C3N)[C@H](O)[C@@H]1O.C[S+](CC[C@H]([NH3+])C(=O)[O-])C[C@H]1O[C@@H](N2C=NC3=C2N=CN=C3N)[C@H](O)[C@@H]1O.C[S+](CC[C@H]([NH3+])C(=O)[O-])C[C@H]1O[C@@H](N2C=NC3=C2N=CN=C3N)[C@H](O)[C@@H]1O>>*N[C@@H](CCCC[N+](C)(C)C)C(*)=O.NC1=NC=NC2=C1N=CN2[C@@H]1O[C@H](CSCC[C@H]([NH3+])C(=O)[O-])[C@@H](O)[C@H]1O.NC1=NC=NC2=C1N=CN2[C@@H]1O[C@H](CSCC[C@H]([NH3+])C(=O)[O-])[C@@H](O)[C@H]1O.NC1=NC=NC2=C1N=CN2[C@@H]1O[C@H](CSCC[C@H]([NH3+])C(=O)[O-])[C@@H](O)[C@H]1O.[H+].[H+].[H+]
Status: approved, chemically balanced.

Enzymes curated in Swiss-Prot (519 proteins, 485 organisms):
- Arabidopsis thaliana (Mouse-ear cress): ATX1, Histone H3-lysine(4) N-trimethyltransferase ATX1 (Q9C5X4; physiological direction left-to-right; experimental; PMID:21245040)
- Caenorhabditis elegans: Y39A1A.21, ATP synthase subunit C lysine N-methyltransferase (Q9XX11; physiological direction left-to-right; experimental; PMID:30530489)
- Drosophila melanogaster (Fruit fly): E(z), Histone-lysine N-methyltransferase E(z) (P42124; experimental; PMID:25620564)
- Homo sapiens (Human): EEF1AKMT2, EEF1A lysine methyltransferase 2 (Q5JPI9; physiological direction left-to-right; experimental; PMID:25144183, PMID:38199565); SMYD5, Protein-lysine N-trimethyltransferase SMYD5 (Q6GMV2; physiological direction left-to-right; experimental; PMID:39048817, PMID:39103523); ATPSCKMT, ATP synthase subunit C lysine N-methyltransferase (Q6P4H8; physiological direction left-to-right; experimental; PMID:29444090, PMID:30530489); ETFBKMT, Electron transfer flavoprotein beta subunit lysine methyltransferase (Q8IXQ9; physiological direction left-to-right; experimental; PMID:25023281, PMID:25416781); EEF1AKMT1, EEF1A lysine methyltransferase 1 (Q8WVE0; physiological direction left-to-right; experimental; PMID:26545399, PMID:28663172); METTL21A, Protein N-lysine methyltransferase METTL21A (Q8WXB1; physiological direction left-to-right; experimental; PMID:22948820, PMID:23349634, PMID:23921388); EEF1AKMT3, EEF1A lysine methyltransferase 3 (Q96AZ1; physiological direction left-to-right; experimental; PMID:28108655, PMID:28663172); EEF2KMT, Protein-lysine N-methyltransferase EEF2KMT (Q96G04; physiological direction left-to-right; experimental; PMID:25231979, PMID:37209825, PMID:38508183); ANTKMT, Adenine nucleotide translocase lysine N-methyltransferase (Q9BQD7; physiological direction left-to-right; experimental; PMID:31213526); METTL22, Methyltransferase-like protein 22 (Q9BUU2; physiological direction left-to-right; experimental; PMID:23349634); SETD2, Histone-lysine N-methyltransferase SETD2 (Q9BYW2; experimental; PMID:27518565); VCPKMT, Protein N-lysine methyltransferase METTL21D (Q9H867; physiological direction left-to-right; experimental; PMID:22948820, PMID:23349634)
- Mus musculus (Mouse): Eef1akmt3, EEF1A lysine methyltransferase 3 (D3YWP0; physiological direction left-to-right; by similarity); Setd2, Histone-lysine N-methyltransferase SETD2 (E9Q5F9; experimental; PMID:27518565); Smyd5, Protein-lysine N-trimethyltransferase SMYD5 (Q3TYX3; physiological direction left-to-right; by similarity); Eef2kmt, Protein-lysine N-methyltransferase EEF2KMT (Q3UZW7; physiological direction left-to-right; by similarity); Antkmt, Adenine nucleotide translocase lysine N-methyltransferase (Q501J2; physiological direction left-to-right; by similarity); Etfbkmt, Electron transfer flavoprotein beta subunit lysine methyltransferase (Q80ZM3; physiological direction left-to-right; experimental; PMID:25023281); Vcpkmt, Protein N-lysine methyltransferase METTL21D (Q8C436; physiological direction left-to-right; experimental; PMID:26544960); Mettl22, Methyltransferase-like protein 22 (Q8R1C6; physiological direction left-to-right; by similarity); Mettl21A, Protein N-lysine methyltransferase METTL21A (Q9CQL0; physiological direction left-to-right; by similarity); Eef1akmt1, EEF1A lysine methyltransferase 1 (Q9CY45; physiological direction left-to-right; by similarity); Atpsckmt, ATP synthase subunit C lysine N-methyltransferase (Q9D1Z3; physiological direction left-to-right; experimental; PMID:30530489); Eef1akmt2, EEF1A lysine methyltransferase 2 (Q9D853; physiological direction left-to-right; by similarity)
- Saccharomyces cerevisiae (strain ATCC 204508 / S288c) (Baker's yeast): EFM3, Protein-lysine N-methyltransferase EFM3 (P47163; physiological direction left-to-right; experimental; PMID:25231979)
- Acetivibrio thermocellus (strain ATCC 27405 / DSM 1237 / JCM 9322 / NBRC 103400 / NCIMB 10682 / NRRL B-4536 / VPI 7372) (Clostridium thermocellum): prmA, Ribosomal protein L11 methyltransferase (A3DF23; by sequence model)
- Acinetobacter baumannii (strain AB0057): prmA, Ribosomal protein L11 methyltransferase (B7IC17; by sequence model)
- Acinetobacter baumannii (strain AB307-0294): prmA, Ribosomal protein L11 methyltransferase (B7H0I7; by sequence model)
- Acinetobacter baumannii (strain ATCC 17978 / DSM 105126 / CIP 53.77 / LMG 1025 / NCDC KC755 / 5377): prmA, Ribosomal protein L11 methyltransferase (A3M6R7; by sequence model)
- Acinetobacter baumannii (strain AYE): prmA, Ribosomal protein L11 methyltransferase (B0V7H8; by sequence model)
- Acinetobacter baumannii (strain SDF): prmA, Ribosomal protein L11 methyltransferase (B0VLL0; by sequence model)
- Acinetobacter baylyi (strain ATCC 33305 / BD413 / ADP1): prmA, Ribosomal protein L11 methyltransferase (Q6F9P9; by sequence model)
- Actinobacillus pleuropneumoniae serotype 3 (strain JL03): prmA, Ribosomal protein L11 methyltransferase (B0BRD1; by sequence model)
- Actinobacillus pleuropneumoniae serotype 5b (strain L20): prmA, Ribosomal protein L11 methyltransferase (A3N2I5; by sequence model)
- Actinobacillus pleuropneumoniae serotype 7 (strain AP76): prmA, Ribosomal protein L11 methyltransferase (B3GYL9; by sequence model)
- Actinobacillus succinogenes (strain ATCC 55618 / DSM 22257 / CCUG 43843 / 130Z): prmA, Ribosomal protein L11 methyltransferase (A6VM22; by sequence model)
- Aeromonas hydrophila subsp. hydrophila (strain ATCC 7966 / DSM 30187 / BCRC 13018 / CCUG 14551 / JCM 1027 / KCTC 2358 / NCIMB 9240 / NCTC 8049): prmA, Ribosomal protein L11 methyltransferase (A0KNJ1; by sequence model)
- Aeromonas salmonicida (strain A449): prmA, Ribosomal protein L11 methyltransferase (A4SJL7; by sequence model)
- Agathobacter rectalis (strain ATCC 33656 / DSM 3377 / JCM 17463 / KCTC 5835 / VPI 0990) (Eubacterium rectale): prmA, Ribosomal protein L11 methyltransferase (C4ZAZ2; by sequence model)
- Agrobacterium fabrum (strain C58 / ATCC 33970) (Agrobacterium tumefaciens (strain C58)): prmA, Ribosomal protein L11 methyltransferase (Q8UDP9; by sequence model)
- Aliivibrio fischeri (strain ATCC 700601 / ES114) (Vibrio fischeri): prmA, Ribosomal protein L11 methyltransferase (Q5E263; by sequence model)
- Aliivibrio fischeri (strain MJ11) (Vibrio fischeri): prmA, Ribosomal protein L11 methyltransferase (B5FC65; by sequence model)
- Aliivibrio salmonicida (strain LFI1238) (Vibrio salmonicida (strain LFI1238)): prmA, Ribosomal protein L11 methyltransferase (B6ENA3; by sequence model)
- Alkalilimnicola ehrlichii (strain ATCC BAA-1101 / DSM 17681 / MLHE-1): prmA, Ribosomal protein L11 methyltransferase (Q0AB25; by sequence model)
- Alkaliphilus metalliredigens (strain QYMF): prmA, Ribosomal protein L11 methyltransferase (A6TSL8; by sequence model)
- Alkaliphilus oremlandii (strain OhILAs) (Clostridium oremlandii (strain OhILAs)): prmA, Ribosomal protein L11 methyltransferase (A8MG53; by sequence model)
- Alteromonas mediterranea (strain DSM 17117 / CIP 110805 / LMG 28347 / Deep ecotype): prmA, Ribosomal protein L11 methyltransferase (B4S130; by sequence model)
- Anoxybacillus flavithermus (strain DSM 21510 / WK1): prmA, Ribosomal protein L11 methyltransferase (B7GKD0; by sequence model)
- Aquifex aeolicus (strain VF5): prmA, Ribosomal protein L11 methyltransferase (O67870; by sequence model)
- Azotobacter vinelandii (strain DJ / ATCC BAA-1303): prmA, Ribosomal protein L11 methyltransferase (C1DLJ6; by sequence model)
- Bacillus anthracis: prmA, Ribosomal protein L11 methyltransferase (Q81LS4; by sequence model)
- Bacillus anthracis (strain A0248): prmA, Ribosomal protein L11 methyltransferase (C3P8L8; by sequence model)
- Bacillus anthracis (strain CDC 684 / NRRL 3495): prmA, Ribosomal protein L11 methyltransferase (C3L5R5; by sequence model)
- Bacillus cereus (strain 03BB102): prmA, Ribosomal protein L11 methyltransferase (C1ESK6; by sequence model)
- Bacillus cereus (strain AH187): prmA, Ribosomal protein L11 methyltransferase (B7HPL1; by sequence model)
- Bacillus cereus (strain AH820): prmA, Ribosomal protein L11 methyltransferase (B7JN37; by sequence model)
- Bacillus cereus (strain ATCC 10987 / NRS 248): prmA, Ribosomal protein L11 methyltransferase (Q730M3; by sequence model)
- Bacillus cereus (strain ATCC 14579 / DSM 31 / CCUG 7414 / JCM 2152 / NBRC 15305 / NCIMB 9373 / NCTC 2599 / NRRL B-3711): prmA, Ribosomal protein L11 methyltransferase (Q818F1; by sequence model)
- Bacillus cereus (strain B4264): prmA, Ribosomal protein L11 methyltransferase (B7HCT8; by sequence model)
- Bacillus cereus (strain G9842): prmA, Ribosomal protein L11 methyltransferase (B7IYG5; by sequence model)
- Bacillus cereus (strain Q1): prmA, Ribosomal protein L11 methyltransferase (B9IY79; by sequence model)
- Bacillus cereus (strain ZK / E33L): prmA, Ribosomal protein L11 methyltransferase (Q634M9; by sequence model)
- Bacillus cytotoxicus (strain DSM 22905 / CIP 110041 / 391-98 / NVH 391-98): prmA, Ribosomal protein L11 methyltransferase (A7GT06; by sequence model)
- Bacillus licheniformis (strain ATCC 14580 / DSM 13 / JCM 2505 / CCUG 7422 / NBRC 12200 / NCIMB 9375 / NCTC 10341 / NRRL NRS-1264 / Gibson 46): prmA, Ribosomal protein L11 methyltransferase (Q65H56; by sequence model)
- Bacillus pumilus (strain SAFR-032): prmA, Ribosomal protein L11 methyltransferase (A8FFD0; by sequence model)
- Bacillus subtilis (strain 168): prmA, Ribosomal protein L11 methyltransferase (P54460; by sequence model)
- Bacillus thuringiensis (strain Al Hakam): prmA, Ribosomal protein L11 methyltransferase (A0RIT1; by sequence model)
- Bacillus thuringiensis subsp. konkukian (strain 97-27): prmA, Ribosomal protein L11 methyltransferase (Q6HDK9; by sequence model)
- Bacillus velezensis (strain DSM 23117 / BGSC 10A6 / LMG 26770 / FZB42) (Bacillus amyloliquefaciens subsp. plantarum): prmA, Ribosomal protein L11 methyltransferase (A7Z6V9; by sequence model)
- Bacteroides fragilis (strain ATCC 25285 / DSM 2151 / CCUG 4856 / JCM 11019 / LMG 10263 / NCTC 9343 / Onslow / VPI 2553 / EN-2): prmA, Ribosomal protein L11 methyltransferase (Q5LEW2; by sequence model)
- Bacteroides fragilis (strain YCH46): prmA, Ribosomal protein L11 methyltransferase (Q64VV4; by sequence model)
- Bacteroides thetaiotaomicron (strain ATCC 29148 / DSM 2079 / JCM 5827 / CCUG 10774 / NCTC 10582 / VPI-5482 / E50): prmA, Ribosomal protein L11 methyltransferase (Q8AAZ8; by sequence model)
- Beijerinckia indica subsp. indica (strain ATCC 9039 / DSM 1715 / NCIMB 8712): prmA, Ribosomal protein L11 methyltransferase (B2IH12; by sequence model)
- Bordetella bronchiseptica (strain ATCC BAA-588 / NCTC 13252 / RB50) (Alcaligenes bronchisepticus): prmA, Ribosomal protein L11 methyltransferase (Q7WF92; by sequence model)
- Bordetella parapertussis (strain 12822 / ATCC BAA-587 / NCTC 13253): prmA, Ribosomal protein L11 methyltransferase (Q7W3W2; by sequence model)
- Bos taurus (Bovine): METTL21A, Protein N-lysine methyltransferase METTL21A (A4FV42; physiological direction left-to-right; by similarity); EEF1AKMT3, EEF1A lysine methyltransferase 3 (A4FV98; physiological direction left-to-right; by similarity); EEF1AKMT1, EEF1A lysine methyltransferase 1 (Q17QF2; physiological direction left-to-right; by similarity); EEF2KMT, Protein-lysine N-methyltransferase EEF2KMT (Q1JPJ9; physiological direction left-to-right; by similarity)
- Bradyrhizobium diazoefficiens (strain JCM 10833 / BCRC 13528 / IAM 13628 / NBRC 14792 / USDA 110): prmA, Ribosomal protein L11 methyltransferase (Q89FW1; by sequence model)
- Brevibacillus brevis (strain 47 / JCM 6285 / NBRC 100599): prmA, Ribosomal protein L11 methyltransferase (C0ZB50; by sequence model)
- Brucella abortus (strain 2308): prmA, Ribosomal protein L11 methyltransferase (Q2YPS7; by sequence model)
- Brucella abortus (strain S19): prmA, Ribosomal protein L11 methyltransferase (B2S6P1; by sequence model)
- Brucella abortus biovar 1 (strain 9-941): prmA, Ribosomal protein L11 methyltransferase (Q57C92; by sequence model)
- Brucella canis (strain ATCC 23365 / NCTC 10854 / RM-666): prmA, Ribosomal protein L11 methyltransferase (A9M676; by sequence model)
- Brucella melitensis biotype 1 (strain ATCC 23456 / CCUG 17765 / NCTC 10094 / 16M): prmA, Ribosomal protein L11 methyltransferase (Q8YI53; by sequence model)
- Brucella melitensis biotype 2 (strain ATCC 23457): prmA, Ribosomal protein L11 methyltransferase (C0RE56; by sequence model)
- Brucella suis (strain ATCC 23445 / NCTC 10510): prmA, Ribosomal protein L11 methyltransferase (B0CHK5; by sequence model)
- Brucella suis biovar 1 (strain 1330): prmA, Ribosomal protein L11 methyltransferase (Q8FZQ6; by sequence model)
- Burkholderia ambifaria (strain ATCC BAA-244 / DSM 16087 / CCUG 44356 / LMG 19182 / AMMD) (Burkholderia cepacia (strain AMMD)): prmA, Ribosomal protein L11 methyltransferase (Q0BIF9; by sequence model)
- Burkholderia ambifaria (strain MC40-6): prmA, Ribosomal protein L11 methyltransferase (B1YSW5; by sequence model)
- Burkholderia cenocepacia (strain ATCC BAA-245 / DSM 16553 / LMG 16656 / NCTC 13227 / J2315 / CF5610) (Burkholderia cepacia (strain J2315)): prmA, Ribosomal protein L11 methyltransferase (B4E5V2; by sequence model)
- Burkholderia cenocepacia (strain HI2424): prmA, Ribosomal protein L11 methyltransferase (A0K4C9; by sequence model)
- Burkholderia lata (strain ATCC 17760 / DSM 23089 / LMG 22485 / NCIMB 9086 / R18194 / 383): prmA, Ribosomal protein L11 methyltransferase (Q39JS9; by sequence model)
- Burkholderia mallei (strain ATCC 23344): prmA, Ribosomal protein L11 methyltransferase (Q62GX2; by sequence model)
- Burkholderia mallei (strain NCTC 10229): prmA, Ribosomal protein L11 methyltransferase (A2S5P8; by sequence model)
- Burkholderia mallei (strain NCTC 10247): prmA, Ribosomal protein L11 methyltransferase (A3MRB1; by sequence model)
- Burkholderia mallei (strain SAVP1): prmA, Ribosomal protein L11 methyltransferase (A1V0M1; by sequence model)
- Burkholderia multivorans (strain ATCC 17616 / 249): prmA, Ribosomal protein L11 methyltransferase (A9AI41; by sequence model)
- Burkholderia orbicola (strain AU 1054): prmA, Ribosomal protein L11 methyltransferase (Q1BZC1; by sequence model)
- Burkholderia orbicola (strain MC0-3): prmA, Ribosomal protein L11 methyltransferase (B1JVC0; by sequence model)
- Burkholderia pseudomallei (strain 1710b): prmA, Ribosomal protein L11 methyltransferase (Q3JNI0; by sequence model)
- Burkholderia pseudomallei (strain 668): prmA, Ribosomal protein L11 methyltransferase (A3NDQ7; by sequence model)
- Burkholderia pseudomallei (strain K96243): prmA, Ribosomal protein L11 methyltransferase (Q63QN9; by sequence model)
- Burkholderia thailandensis (strain ATCC 700388 / DSM 13276 / CCUG 48851 / CIP 106301 / E264): prmA, Ribosomal protein L11 methyltransferase (Q2SZE1; by sequence model)
- Burkholderia vietnamiensis (strain G4 / LMG 22486) (Burkholderia cepacia (strain R1808)): prmA, Ribosomal protein L11 methyltransferase (A4JBD7; by sequence model)
- Caldanaerobacter subterraneus subsp. tengcongensis (strain DSM 15242 / JCM 11007 / NBRC 100824 / MB4) (Thermoanaerobacter tengcongensis): prmA, Ribosomal protein L11 methyltransferase (Q8RB66; by sequence model)
- Caldicellulosiruptor bescii (strain ATCC BAA-1888 / DSM 6725 / KCTC 15123 / Z-1320) (Anaerocellum thermophilum): prmA, Ribosomal protein L11 methyltransferase (B9MJY9; by sequence model)
- Caldicellulosiruptor saccharolyticus (strain ATCC 43494 / DSM 8903 / Tp8T 6331): prmA, Ribosomal protein L11 methyltransferase (A4XKA6; by sequence model)
- Campylobacter concisus (strain 13826): prmA, Ribosomal protein L11 methyltransferase (A7ZES6; by sequence model)
- Campylobacter fetus subsp. fetus (strain 82-40): prmA, Ribosomal protein L11 methyltransferase (A0RQL1; by sequence model)
- Campylobacter hominis (strain ATCC BAA-381 / DSM 21671 / CCUG 45161 / LMG 19568 / NCTC 13146 / CH001A): prmA, Ribosomal protein L11 methyltransferase (A7I0N5; by sequence model)
- Campylobacter jejuni (strain RM1221): prmA, Ribosomal protein L11 methyltransferase (Q5HTY7; by sequence model)
- Campylobacter jejuni subsp. doylei (strain ATCC BAA-1458 / RM4099 / 269.97): prmA, Ribosomal protein L11 methyltransferase (A7H2P1; by sequence model)
- Campylobacter jejuni subsp. jejuni serotype O:2 (strain ATCC 700819 / NCTC 11168): prmA, Ribosomal protein L11 methyltransferase (Q9PNH7; by sequence model)
- Campylobacter jejuni subsp. jejuni serotype O:23/36 (strain 81-176): prmA, Ribosomal protein L11 methyltransferase (A1W0A4; by sequence model)
- Campylobacter jejuni subsp. jejuni serotype O:6 (strain 81116 / NCTC 11828): prmA, Ribosomal protein L11 methyltransferase (A8FMH0; by sequence model)
- Campylobacter lari (strain RM2100 / D67 / ATCC BAA-1060): prmA, Ribosomal protein L11 methyltransferase (B9KDE1; by sequence model)
- Carboxydothermus hydrogenoformans (strain ATCC BAA-161 / DSM 6008 / Z-2901): prmA, Ribosomal protein L11 methyltransferase (Q3AF06; by sequence model)
- Caulobacter sp. (strain K31): prmA, Ribosomal protein L11 methyltransferase (B0T1G7; by sequence model)
- Caulobacter vibrioides (strain ATCC 19089 / CIP 103742 / CB 15) (Caulobacter crescentus): prmA, Ribosomal protein L11 methyltransferase (Q9A838; by sequence model)
- Cellvibrio japonicus (strain Ueda107) (Pseudomonas fluorescens subsp. cellulosa): prmA, Ribosomal protein L11 methyltransferase (B3PBH5; by sequence model)
- Chelativorans sp. (strain BNC1): prmA, Ribosomal protein L11 methyltransferase (Q11GT9; by sequence model)
- Chlorobaculum parvum (strain DSM 263 / NCIMB 8327) (Chlorobium vibrioforme subsp. thiosulfatophilum): prmA, Ribosomal protein L11 methyltransferase (B3QLQ8; by sequence model)
- Chlorobaculum tepidum (strain ATCC 49652 / DSM 12025 / NBRC 103806 / TLS) (Chlorobium tepidum): prmA, Ribosomal protein L11 methyltransferase (Q8KG70; by sequence model)
- Chloroflexus aurantiacus (strain ATCC 29364 / DSM 637 / Y-400-fl): prmA, Ribosomal protein L11 methyltransferase (B9LFP4; by sequence model)
- Chloroflexus aurantiacus (strain ATCC 29366 / DSM 635 / J-10-fl): prmA, Ribosomal protein L11 methyltransferase (A9WD89; by sequence model)
- Chromobacterium violaceum (strain ATCC 12472 / DSM 30191 / JCM 1249 / CCUG 213 / NBRC 12614 / NCIMB 9131 / NCTC 9757 / MK): prmA, Ribosomal protein L11 methyltransferase (P60091; by sequence model)
- Chromohalobacter israelensis (strain ATCC BAA-138 / DSM 3043 / CIP 106854 / NCIMB 13768 / 1H11) (Chromohalobacter salexigens): prmA, Ribosomal protein L11 methyltransferase (Q1QV72; by sequence model)
- Citrifermentans bemidjiense (strain ATCC BAA-1014 / DSM 16622 / JCM 12645 / Bem) (Geobacter bemidjiensis): prmA, Ribosomal protein L11 methyltransferase (B5E9X4; by sequence model)
- Citrobacter koseri (strain ATCC BAA-895 / CDC 4225-83 / SGSC4696): prmA, Ribosomal protein L11 methyltransferase (A8AQF7; by sequence model)
- Clostridium acetobutylicum (strain ATCC 824 / DSM 792 / JCM 1419 / IAM 19013 / LMG 5710 / NBRC 13948 / NRRL B-527 / VKM B-1787 / 2291 / W): prmA, Ribosomal protein L11 methyltransferase (P45558; by sequence model)
- Clostridium beijerinckii (strain ATCC 51743 / NCIMB 8052) (Clostridium acetobutylicum): prmA, Ribosomal protein L11 methyltransferase (A6LRN8; by sequence model)
- Clostridium botulinum (strain 657 / Type Ba4): prmA, Ribosomal protein L11 methyltransferase (C3L3G5; by sequence model)
- Clostridium botulinum (strain ATCC 19397 / Type A): prmA, Ribosomal protein L11 methyltransferase (A7FXL3; by sequence model)
- Clostridium botulinum (strain Alaska E43 / Type E3): prmA, Ribosomal protein L11 methyltransferase (B2V2I9; by sequence model)
- Clostridium botulinum (strain Eklund 17B / Type B): prmA, Ribosomal protein L11 methyltransferase (B2TM01; by sequence model)
- Clostridium botulinum (strain Hall / ATCC 3502 / NCTC 13319 / Type A): prmA, Ribosomal protein L11 methyltransferase (A5I638; by sequence model)
- Clostridium botulinum (strain Kyoto / Type A2): prmA, Ribosomal protein L11 methyltransferase (C1FVT8; by sequence model)
- Clostridium botulinum (strain Langeland / NCTC 10281 / Type F): prmA, Ribosomal protein L11 methyltransferase (A7GHH4; by sequence model)
- Clostridium botulinum (strain Loch Maree / Type A3): prmA, Ribosomal protein L11 methyltransferase (B1KZN5; by sequence model)
- Clostridium botulinum (strain Okra / Type B1): prmA, Ribosomal protein L11 methyltransferase (B1ILM1; by sequence model)
- Clostridium kluyveri (strain ATCC 8527 / DSM 555 / NBRC 12016 / NCIMB 10680 / K1): prmA, Ribosomal protein L11 methyltransferase (A5N6M4; by sequence model)
- Clostridium kluyveri (strain NBRC 12016): prmA, Ribosomal protein L11 methyltransferase (B9E043; by sequence model)
- Clostridium novyi (strain NT): prmA, Ribosomal protein L11 methyltransferase (A0Q1R2; by sequence model)
- Clostridium perfringens (strain 13 / Type A): prmA, Ribosomal protein L11 methyltransferase (Q8XIT6; by sequence model)
- Clostridium perfringens (strain ATCC 13124 / DSM 756 / JCM 1290 / NCIMB 6125 / NCTC 8237 / Type A): prmA, Ribosomal protein L11 methyltransferase (Q0TNT3; by sequence model)
- Clostridium perfringens (strain SM101 / Type A): prmA, Ribosomal protein L11 methyltransferase (Q0SRE9; by sequence model)
- Clostridium tetani (strain Massachusetts / E88): prmA, Ribosomal protein L11 methyltransferase (Q892R2; by sequence model)
- Colwellia psychrerythraea (strain 34H / ATCC BAA-681) (Vibrio psychroerythus): prmA, Ribosomal protein L11 methyltransferase (Q489G6; by sequence model)
- Crocosphaera subtropica (strain ATCC 51142 / BH68) (Cyanothece sp. (strain ATCC 51142)): prmA, Ribosomal protein L11 methyltransferase (B1WNQ4; by sequence model)
- Cupriavidus metallidurans (strain ATCC 43123 / DSM 2839 / NBRC 102507 / CH34) (Ralstonia metallidurans): prmA, Ribosomal protein L11 methyltransferase (Q1LIT8; by sequence model)
- Cupriavidus necator (strain ATCC 17699 / DSM 428 / KCTC 22496 / NCIMB 10442 / H16 / Stanier 337) (Ralstonia eutropha): prmA, Ribosomal protein L11 methyltransferase (Q0K6X3; by sequence model)
- Cupriavidus pinatubonensis (strain JMP 134 / LMG 1197) (Cupriavidus necator (strain JMP 134)): prmA, Ribosomal protein L11 methyltransferase (Q46XA5; by sequence model)
- Cupriavidus taiwanensis (strain DSM 17343 / BCRC 17206 / CCUG 44338 / CIP 107171 / LMG 19424 / R1) (Ralstonia taiwanensis (strain LMG 19424)): prmA, Ribosomal protein L11 methyltransferase (B3R6K3; by sequence model)
- Cyanothece sp. (strain PCC 7425 / ATCC 29141): prmA, Ribosomal protein L11 methyltransferase (B8HPZ1; by sequence model)
- Danio rerio (Zebrafish) (Brachydanio rerio): etfbkmt, Electron transfer flavoprotein beta subunit lysine methyltransferase (A3KP85; physiological direction left-to-right; by similarity); smyd5, Protein-lysine N-trimethyltransferase SMYD5 (F1RET2; physiological direction left-to-right; by similarity); mettl21a, Protein N-lysine methyltransferase METTL21A (Q5BLD8; physiological direction left-to-right; by similarity); eef1akmt2, EEF1A lysine methyltransferase 2 (Q5D013; physiological direction left-to-right; by similarity); eef1akmt1, EEF1A lysine methyltransferase 1 (Q6NYP8; physiological direction left-to-right; by similarity)
- Dechloromonas aromatica (strain RCB): prmA, Ribosomal protein L11 methyltransferase (Q478R6; by sequence model)
- Deinococcus geothermalis (strain DSM 11300 / CIP 105573 / AG-3a): prmA, Ribosomal protein L11 methyltransferase (Q1J043; by sequence model)
- Deinococcus radiodurans (strain ATCC 13939 / DSM 20539 / JCM 16871 / CCUG 27074 / LMG 4051 / NBRC 15346 / NCIMB 9279 / VKM B-1422 / R1): prmA, Ribosomal protein L11 methyltransferase (Q9RU72; by sequence model)
- Desulfatibacillum aliphaticivorans: prmA, Ribosomal protein L11 methyltransferase (B8FBE9; by sequence model)
- Desulfitobacterium hafniense (strain DSM 10664 / DCB-2): prmA, Ribosomal protein L11 methyltransferase (B8FUN2; by sequence model)
- Desulfitobacterium hafniense (strain Y51): prmA, Ribosomal protein L11 methyltransferase (Q24SS5; by sequence model)
- Desulforamulus reducens (strain ATCC BAA-1160 / DSM 100696 / MI-1) (Desulfotomaculum reducens): prmA, Ribosomal protein L11 methyltransferase (A4J7F1; by sequence model)
- Desulforapulum autotrophicum (strain ATCC 43914 / DSM 3382 / VKM B-1955 / HRM2) (Desulfobacterium autotrophicum): prmA, Ribosomal protein L11 methyltransferase (C0QLV7; by sequence model)
- Desulfosudis oleivorans (strain DSM 6200 / JCM 39069 / Hxd3) (Desulfococcus oleovorans): prmA, Ribosomal protein L11 methyltransferase (A8ZW25; by sequence model)
- Desulfotalea psychrophila (strain LSv54 / DSM 12343): prmA, Ribosomal protein L11 methyltransferase (Q6AQF1; by sequence model)
- Dichelobacter nodosus (strain VCS1703A): prmA, Ribosomal protein L11 methyltransferase (A5EVX5; by sequence model)
- Dictyoglomus thermophilum (strain ATCC 35947 / DSM 3960 / H-6-12): prmA, Ribosomal protein L11 methyltransferase (B5YDR3; by sequence model)
- Dictyoglomus turgidum (strain DSM 6724 / Z-1310): prmA, Ribosomal protein L11 methyltransferase (B8E1A7; by sequence model)
- Ectopseudomonas mendocina (strain ymp) (Pseudomonas mendocina): prmA, Ribosomal protein L11 methyltransferase (A4XQ64; by sequence model)
- Edwardsiella ictaluri (strain 93-146): prmA, Ribosomal protein L11 methyltransferase (C5BEW8; by sequence model)
- Enterobacter sp. (strain 638): prmA, Ribosomal protein L11 methyltransferase (A4WF74; by sequence model)
- Enterococcus faecalis (strain ATCC 700802 / V583): prmA, Ribosomal protein L11 methyltransferase (Q820A9; by sequence model)
- Erwinia tasmaniensis (strain DSM 17950 / CFBP 7177 / CIP 109463 / NCPPB 4357 / Et1/99): prmA, Ribosomal protein L11 methyltransferase (B2VL75; by sequence model)
- Escherichia coli (strain 55989 / EAEC): prmA, Ribosomal protein L11 methyltransferase (B7LHW6; by sequence model)
- Escherichia coli (strain ATCC 8739 / DSM 1576 / NBRC 3972 / NCIMB 8545 / WDCM 00012 / Crooks): prmA, Ribosomal protein L11 methyltransferase (B1IQ33; by sequence model)
- Escherichia coli (strain K12 / DH10B): prmA, Ribosomal protein L11 methyltransferase (B1XHM8; by sequence model)
- Escherichia coli (strain K12 / MC4100 / BW2952): prmA, Ribosomal protein L11 methyltransferase (C4ZSZ5; by sequence model)
- Escherichia coli (strain K12): prmA, Ribosomal protein L11 methyltransferase (P0A8T1; curator inference; PMID:372746, PMID:7715456)
- Escherichia coli (strain SE11): prmA, Ribosomal protein L11 methyltransferase (B6I1X9; by sequence model)
- Escherichia coli (strain SMS-3-5 / SECEC): prmA, Ribosomal protein L11 methyltransferase (B1LGM4; by sequence model)
- Escherichia coli (strain UTI89 / UPEC): prmA, Ribosomal protein L11 methyltransferase (Q1R669; by sequence model)
- Escherichia coli O127:H6 (strain E2348/69 / EPEC): prmA, Ribosomal protein L11 methyltransferase (B7UJZ0; by sequence model)
- Escherichia coli O139:H28 (strain E24377A / ETEC): prmA, Ribosomal protein L11 methyltransferase (A7ZSF3; by sequence model)
- Escherichia coli O157:H7: prmA, Ribosomal protein L11 methyltransferase (P0A8T3; by sequence model)
- Escherichia coli O157:H7 (strain EC4115 / EHEC): prmA, Ribosomal protein L11 methyltransferase (B5YSY4; by sequence model)
- Escherichia coli O17:K52:H18 (strain UMN026 / ExPEC): prmA, Ribosomal protein L11 methyltransferase (B7NDN7; by sequence model)
- Escherichia coli O1:K1 / APEC: prmA, Ribosomal protein L11 methyltransferase (A1AGF9; by sequence model)
- Escherichia coli O45:K1 (strain S88 / ExPEC): prmA, Ribosomal protein L11 methyltransferase (B7MC29; by sequence model)
- Escherichia coli O6:H1 (strain CFT073 / ATCC 700928 / UPEC): prmA, Ribosomal protein L11 methyltransferase (P0A8T2; by sequence model)
- Escherichia coli O6:K15:H31 (strain 536 / UPEC): prmA, Ribosomal protein L11 methyltransferase (Q0TCJ7; by sequence model)
- Escherichia coli O7:K1 (strain IAI39 / ExPEC): prmA, Ribosomal protein L11 methyltransferase (B7NLI5; by sequence model)
- Escherichia coli O8 (strain IAI1): prmA, Ribosomal protein L11 methyltransferase (B7M0X1; by sequence model)
- Escherichia coli O81 (strain ED1a): prmA, Ribosomal protein L11 methyltransferase (B7N0Q3; by sequence model)
- Escherichia coli O9:H4 (strain HS): prmA, Ribosomal protein L11 methyltransferase (A8A570; by sequence model)
- Escherichia fergusonii (strain ATCC 35469 / DSM 13698 / CCUG 18766 / IAM 14443 / JCM 21226 / LMG 7866 / NBRC 102419 / NCTC 12128 / CDC 0568-73): prmA, Ribosomal protein L11 methyltransferase (B7LRN4; by sequence model)
- Exiguobacterium artemiae (strain DSM 17290 / CCUG 55495 / CIP 109462 / JCM 13490 / 255-15) (Exiguobacterium sibiricum): prmA, Ribosomal protein L11 methyltransferase (B1YKT1; by sequence model)
- Exiguobacterium sp. (strain ATCC BAA-1283 / AT1b): prmA, Ribosomal protein L11 methyltransferase (C4L423; by sequence model)
- Fusobacterium nucleatum subsp. nucleatum (strain ATCC 25586 / DSM 15643 / BCRC 10681 / CIP 101130 / JCM 8532 / KCTC 2640 / LMG 13131 / VPI 4355): prmA, Ribosomal protein L11 methyltransferase (Q8R6G7; by sequence model)
- Gallus gallus (Chicken): SMYD5, Protein-lysine N-trimethyltransferase SMYD5 (Q5ZIZ2; physiological direction left-to-right; by similarity); EEF1AKMT1, EEF1A lysine methyltransferase 1 (Q5ZKT6; physiological direction left-to-right; by similarity)
- Geobacillus kaustophilus (strain HTA426): prmA, Ribosomal protein L11 methyltransferase (Q5KWZ9; by sequence model)
- Geobacillus thermodenitrificans (strain NG80-2): prmA, Ribosomal protein L11 methyltransferase (A4IR29; by sequence model)
- Geobacter metallireducens (strain ATCC 53774 / DSM 7210 / GS-15): prmA, Ribosomal protein L11 methyltransferase (Q39Q76; by sequence model)
- Geobacter sp. (strain M21): prmA, Ribosomal protein L11 methyltransferase (C6DY35; by sequence model)
- Geobacter sulfurreducens (strain ATCC 51573 / DSM 12127 / PCA): prmA, Ribosomal protein L11 methyltransferase (Q74G05; by sequence model)
- Geotalea daltonii (strain DSM 22248 / JCM 15807 / FRC-32) (Geobacter daltonii): prmA, Ribosomal protein L11 methyltransferase (B9LZ49; by sequence model)
- Geotalea uraniireducens (strain Rf4) (Geobacter uraniireducens): prmA, Ribosomal protein L11 methyltransferase (A5G9G5; by sequence model)
- Gillisella ampelina (strain ATCC BAA-846 / DSM 112012 / S4) (Agrobacterium vitis): prmA, Ribosomal protein L11 methyltransferase (B9JXT0; by sequence model)
- Glaesserella parasuis serovar 5 (strain SH0165) (Haemophilus parasuis): prmA, Ribosomal protein L11 methyltransferase (B8F6T6; by sequence model)
- Gloeobacter violaceus (strain ATCC 29082 / PCC 7421): prmA, Ribosomal protein L11 methyltransferase (Q7NIP7; by sequence model)
- Gloeothece citriformis (strain PCC 7424) (Cyanothece sp. (strain PCC 7424)): prmA, Ribosomal protein L11 methyltransferase (B7KJ88; by sequence model)
- Haemophilus ducreyi (strain 35000HP / ATCC 700724): prmA, Ribosomal protein L11 methyltransferase (Q7VPN5; by sequence model)
- Haemophilus influenzae (strain 86-028NP): prmA, Ribosomal protein L11 methyltransferase (Q4QLT2; by sequence model)
- Haemophilus influenzae (strain ATCC 51907 / DSM 11121 / KW20 / Rd): prmA, Ribosomal protein L11 methyltransferase (P44402; by sequence model)
- Haemophilus influenzae (strain PittEE): prmA, Ribosomal protein L11 methyltransferase (A5UD93; by sequence model)
- Haemophilus influenzae (strain PittGG): prmA, Ribosomal protein L11 methyltransferase (A5UIB7; by sequence model)
- Hahella chejuensis (strain KCTC 2396): prmA, Ribosomal protein L11 methyltransferase (Q2S9L7; by sequence model)
- Halalkalibacterium halodurans (strain ATCC BAA-125 / DSM 18197 / FERM 7344 / JCM 9153 / C-125) (Bacillus halodurans): prmA, Ribosomal protein L11 methyltransferase (Q9KD70; by sequence model)
- Halorhodospira halophila (strain DSM 244 / SL1) (Ectothiorhodospira halophila (strain DSM 244 / SL1)): prmA, Ribosomal protein L11 methyltransferase (A1WYK5; by sequence model)
- Hamiltonella defensa subsp. Acyrthosiphon pisum (strain 5AT): prmA, Ribosomal protein L11 methyltransferase (C4K4P6; by sequence model)
- Helicobacter acinonychis (strain Sheeba): prmA, Ribosomal protein L11 methyltransferase (Q17WN8; by sequence model)
- Helicobacter hepaticus (strain ATCC 51449 / 3B1): prmA, Ribosomal protein L11 methyltransferase (Q7VHY7; by sequence model)
- Helicobacter pylori (strain ATCC 700392 / 26695) (Campylobacter pylori): prmA, Ribosomal protein L11 methyltransferase (O07678; by sequence model)
- Helicobacter pylori (strain HPAG1): prmA, Ribosomal protein L11 methyltransferase (Q1CUC6; by sequence model)
- Helicobacter pylori (strain J99 / ATCC 700824) (Campylobacter pylori J99): prmA, Ribosomal protein L11 methyltransferase (Q9ZM65; by sequence model)
- Helicobacter pylori (strain Shi470): prmA, Ribosomal protein L11 methyltransferase (B2USL4; by sequence model)
- Heliobacterium modesticaldum (strain ATCC 51547 / Ice1): prmA, Ribosomal protein L11 methyltransferase (B0TAD9; by sequence model)
- Herminiimonas arsenicoxydans: prmA, Ribosomal protein L11 methyltransferase (A4G8P4; by sequence model)
- Herpetosiphon aurantiacus (strain ATCC 23779 / DSM 785 / 114-95): prmA, Ribosomal protein L11 methyltransferase (A9B5V4; by sequence model)
- Histophilus somni (strain 129Pt) (Haemophilus somnus): prmA, Ribosomal protein L11 methyltransferase (Q0I1Y6; by sequence model)
- Histophilus somni (strain 2336) (Haemophilus somnus): prmA, Ribosomal protein L11 methyltransferase (B0UV84; by sequence model)
- Hydrogenovibrio crunogenus (strain DSM 25203 / XCL-2) (Thiomicrospira crunogena): prmA, Ribosomal protein L11 methyltransferase (Q31II5; by sequence model)
- Idiomarina loihiensis (strain ATCC BAA-735 / DSM 15497 / L2-TR): prmA, Ribosomal protein L11 methyltransferase (Q5QVT9; by sequence model)
- Janthinobacterium sp. (strain Marseille) (Minibacterium massiliensis): prmA, Ribosomal protein L11 methyltransferase (A6T2B6; by sequence model)
- Klebsiella pneumoniae subsp. pneumoniae (strain ATCC 700721 / MGH 78578): prmA, Ribosomal protein L11 methyltransferase (A6TES6; by sequence model)
- Klebsiella variicola (strain 342) (Klebsiella pneumoniae): prmA, Ribosomal protein L11 methyltransferase (B5XND9; by sequence model)
- Lachnoclostridium phytofermentans (strain ATCC 700394 / DSM 18823 / ISDg) (Clostridium phytofermentans): prmA, Ribosomal protein L11 methyltransferase (A9KKT8; by sequence model)
- Lachnospira eligens (strain ATCC 27750 / DSM 3376 / VPI C15-48 / C15-B4) (Eubacterium eligens): prmA, Ribosomal protein L11 methyltransferase (C4Z0Q0; by sequence model)
- Lacticaseibacillus casei (strain BL23) (Lactobacillus casei): prmA, Ribosomal protein L11 methyltransferase (B3WEN7; by sequence model)
- Lacticaseibacillus paracasei (strain ATCC 334 / BCRC 17002 / CCUG 31169 / CIP 107868 / KCTC 3260 / NRRL B-441) (Lactobacillus paracasei): prmA, Ribosomal protein L11 methyltransferase (Q038Q5; by sequence model)
- Lactiplantibacillus plantarum (strain ATCC BAA-793 / NCIMB 8826 / WCFS1) (Lactobacillus plantarum): prmA, Ribosomal protein L11 methyltransferase (Q88VP9; by sequence model)
- Lactobacillus acidophilus (strain ATCC 700396 / NCK56 / N2 / NCFM): prmA, Ribosomal protein L11 methyltransferase (Q5FKI8; by sequence model)
- Lactobacillus delbrueckii subsp. bulgaricus (strain ATCC 11842 / DSM 20081 / BCRC 10696 / JCM 1002 / NBRC 13953 / NCIMB 11778 / NCTC 12712 / WDCM 00102 / Lb 14): prmA, Ribosomal protein L11 methyltransferase (Q1GAH2; by sequence model)
- Lactobacillus delbrueckii subsp. bulgaricus (strain ATCC BAA-365 / Lb-18): prmA, Ribosomal protein L11 methyltransferase (Q04AV7; by sequence model)
- Lactobacillus gasseri (strain ATCC 33323 / DSM 20243 / BCRC 14619 / CIP 102991 / JCM 1131 / KCTC 3163 / NCIMB 11718 / NCTC 13722 / AM63): prmA, Ribosomal protein L11 methyltransferase (Q043X8; by sequence model)
- Lactobacillus helveticus (strain DPC 4571): prmA, Ribosomal protein L11 methyltransferase (A8YUZ6; by sequence model)

These participants make up RHEA:54192: L-lysyl-[protein] + 3 S-adenosyl-L-methionine = N(6),N(6),N(6)-trimethyl-L-lysyl-[protein] + 3 S-adenosyl-L-homocysteine + 3 H(+)
Gene Ontology function: GO:0016279 protein-lysine N-methyltransferase activity
Comment: Multi-step reaction: RHEA:51736 + RHEA:54196 + RHEA:54200.
General form of 9 reaction(s):
- L-lysyl-[ribulose-1,5-bisphosphate carboxylase] + 3 S-adenosyl-L-methionine = N(6),N(6),N(6)-trimethyl-L-lysyl-[ribulose-1,5-bisphosphate carboxylase] + 3 S-adenosyl-L-homocysteine + 3 H(+) (RHEA:50996)
- [fructose-bisphosphate aldolase]-L-lysine + 3 S-adenosyl-L-methionine = [fructose-bisphosphate aldolase]-N(6),N(6),N(6)-trimethyl-L-lysine + 3 S-adenosyl-L-homocysteine + 3 H(+) (RHEA:51000)
- L-lysyl(4)-[histone H3] + 3 S-adenosyl-L-methionine = N(6),N(6),N(6)-trimethyl-L-lysyl(4)-[histone H3] + 3 S-adenosyl-L-homocysteine + 3 H(+) (RHEA:60260)
- L-lysyl(9)-[histone H3] + 3 S-adenosyl-L-methionine = N(6),N(6),N(6)-trimethyl-L-lysyl(9)-[histone H3] + 3 S-adenosyl-L-homocysteine + 3 H(+) (RHEA:60276)
- L-lysyl(27)-[histone H3] + 3 S-adenosyl-L-methionine = N(6),N(6),N(6)-trimethyl-L-lysyl(27)-[histone H3] + 3 S-adenosyl-L-homocysteine + 3 H(+) (RHEA:60292)
- L-lysyl(36)-[histone H3] + 3 S-adenosyl-L-methionine = N(6),N(6),N(6)-trimethyl-L-lysyl(36)-[histone H3] + 3 S-adenosyl-L-homocysteine + 3 H(+) (RHEA:60324)
- L-lysyl(79)-[histone H3] + 3 S-adenosyl-L-methionine = N(6),N(6),N(6)-trimethyl-L-lysyl(79)-[histone H3] + 3 S-adenosyl-L-homocysteine + 3 H(+) (RHEA:60328)
- L-lysyl(20)-[histone H4] + 3 S-adenosyl-L-methionine = N(6),N(6),N(6)-trimethyl-L-lysyl(20)-[histone H4] + 3 S-adenosyl-L-homocysteine + 3 H(+) (RHEA:64456)
- L-lysyl(37)-[histone H3] + 3 S-adenosyl-L-methionine = N(6),N(6),N(6)-trimethyl-L-lysyl(37)-[histone H3] + 3 S-adenosyl-L-homocysteine + 3 H(+) (RHEA:67108) (part 1 of 2)
